# MC1R-MGRN1 complex

Organism: Homo sapiens
Source: CORUM
Cell line: HEK293T cells
Purification: coimmunoprecipitation
Reference: PMID 19737927

Human melanoma cells express 4 MGRN1 isoforms differing in the C-terminal exon 17 and in usage of exon 12. This exon contains nuclear localization signals. MGRN1 isoforms decreased MC1R and MC4R signaling to cAMP, without effect on beta(2)-adrenergic receptor. Inhibition was independent on receptor plasma membrane expression, ubiquitylation, internalization, or stability and occurred upstream of Galpha(s) binding to/activation of adenylyl cyclase. Overexpression of Galpha(s) abolished the inhibitory effect of MGRN1 and decreased co-immunoprecipitation with MCRs, suggesting competition between MGRN1 and Galpha(s) for binding to MCRs (PMID: 19737927).

Subunits (2):
- MC1R (melanocortin 1 receptor): Melanocyte-stimulating hormone receptor
- MGRN1 (mahogunin ring finger 1): E3 ubiquitin-protein ligase MGRN1

Functions: melanocortin receptor activity; G protein-coupled receptor signaling pathway; G protein-coupled receptor signaling pathway, coupled to cyclic nucleotide second messenger; energy homeostasis
